CYP2C19 (Homo sapiens): relations recorded in Comparative Toxicogenomics Database
Gene-to-gene relations here were derived automatically, often by joining two papers through a shared chemical. They need not mean that one gene acts on the other.

CYP2C19 catalyses a step that follows the step catalysed by ALB [PMID 17618427]; ALPP [PMID 1495895, 9714305]; CGB3 [PMID 9714305, 19541795, 20667998, 21427060]; CGB5 [PMID 9714305, 19541795, 20667998, 21427060]; CGB8 [PMID 9714305, 19541795, 20667998, 21427060]; CYP17A1 [PMID 9714305, 21427057]; CYP19A1 [PMID 9714305, 12568797, 16030167, 16054388]; CYP1A2; CYP2C9 [PMID 23850985, 30500380]; CYP2D6 [PMID 29285606]; CYP3A4 [PMID 15560889, 24016712]; CYP3A7 [PMID 9714305, 15985487]; ESR1 [PMID 27273787]; FLG [PMID 22186153, 24380925]; FSHB [PMID 9714305, 15070871]; HSD17B1 [PMID 9714305, 16054388]; HSD17B2 [PMID 9714305, 16054388, 18855374]; HSD17B4 [PMID 9714305, 16054388]; HSD17B7 [PMID 9714305, 16054388]; IGF2 [PMID 9714305, 24055520]; IL6 [PMID 9714305]; MED25 [PMID 27273787]; SHBG [PMID 9714305, 16926255]; SLC22A1 [PMID 19818743, 23831208, 24799337]; STS [PMID 9714305, 16054388].
CYP2C19 catalyses a step that follows the step catalysed by SULT1A1 [PMID 29285606, 30120701]; TNF [PMID 9714305, 16030167].
CYP2C19 catalyses a step that precedes the step catalysed by ABCB1 [PMID 17112805, 20217574]; ABCC3 [PMID 9714305, 35066093]; AKR1B1 [PMID 10510318, 33253783]; COMT [PMID 9714305, 22285433]; CYP1A1 [PMID 9714305, 10910964, 11186135, 15142886, 15377160, 15507517 and 4 more]; CYP1A2 [PMID 9714305, 10910964, 15961252, 16790556]; CYP1B1 [PMID 9714305, 10910964, 11074351, 15142886, 15285606, 15377160 and 6 more]; CYP2C8 [PMID 28478157, 31629065]; CYP2C9 [PMID 28478157, 31629065]; CYP2D6 [PMID 28478157, 31629065]; CYP3A4 [PMID 2271712, 9047321, 9714305, 16790556, 28478157, 31629065]; DHRS11 [PMID 9714305, 30926317]; FLG [PMID 9714305, 30245359]; FSHB [PMID 9714305, 15781295, 18401014, 18635743, 21734263, 23254195 and 3 more]; GSTA1 [PMID 8886613, 9084911, 15946636, 31102647]; GSTA2 [PMID 9084911, 9877184, 15946636, 28478157, 31102647, 31629065]; GSTA4 [PMID 14727915, 28478157, 31102647, 31629065]; GSTM1 [PMID 6095330, 7826396, 8886613, 9084911, 9545290, 10973735 and 1 more]; GSTM2 [PMID 8924604, 10858281, 28478157, 31102647, 31629065]; GSTM3 [PMID 9545290, 31102647]; GSTM4 [PMID 28478157, 31629065]; GSTP1 [PMID 7826396, 8886613, 9877184, 11196146, 17279779, 28478157 and 2 more]; GSTT1 [PMID 14727918, 31102647]; GSTZ1 [PMID 1846734, 31102647]; HADH [PMID 9714305, 10600649].
CYP2C19 catalyses a step that precedes the step catalysed by HSD17B1 [PMID 9714305, 16054388]; HSD17B2 [PMID 9714305, 16054388]; HSD17B4 [PMID 9714305, 16054388]; HSD17B7 [PMID 9714305, 16054388]; MPO [PMID 31102647]; NAT1 [PMID 11505221, 17279779, 29596660]; NAT2 [PMID 12222688, 12618593, 17279779, 18842621, 28536864, 29596660]; NQO1 [PMID 29281794, 31629065]; NQO2 [PMID 29281794, 31629065]; PAEP [PMID 9714305, 17649829]; SULT1A1 [PMID 9714305, 11181495, 12067565, 15616152, 16517757, 17279779 and 3 more]; SULT1A2 [PMID 447677, 15616152, 17279779, 26940682]; SULT1A3 [PMID 9714305, 11181495, 17279779]; SULT1E1 [PMID 9714305, 11301044, 18161906, 19646966, 23959441]; UGT1A [PMID 15944213, 17279779]; UGT1A1 [PMID 9241656, 9714305, 11442279, 15117964, 15155549, 15310245 and 12 more]; UGT1A10 [PMID 9714305, 15117964, 15310245, 15472229, 17279779]; UGT1A3 [PMID 9714305, 15117964, 15310245, 15472229, 17279779, 30776358]; UGT1A4 [PMID 15310245, 15986396, 17279779]; UGT1A6 [PMID 9241656, 15155549]; UGT1A7 [PMID 9714305, 15117964, 15310245, 15502008, 17279779]; UGT1A8 [PMID 9714305, 15117964, 15310245, 15472229, 15986396, 17279779 and 1 more]; UGT1A9 [PMID 9241656, 9714305, 11375903, 15155549, 15310245, 15472229 and 2 more]; UGT2B10 [PMID 15986396, 17279779]; UGT2B15 [PMID 7835232, 9241656, 15155549, 23850985].
CYP2C19 catalyses a step that precedes the step catalysed by UGT2B7 [PMID 9241656, 9714305, 15155549, 15472229, 16051636, 17898154].
CYP2C19 changes the state of ABCC1 [PMID 15579473, 31102647]; ACYP1 [PMID 9714305, 27156127]; ADH1B [PMID 20443640, 24350712, 27464947]; ADORA1 [PMID 9714305, 19698761]; AGR2 [PMID 9714305, 20531310]; AGT [PMID 9714305, 19698761]; AHR [PMID 9714305, 15026081, 16489025, 16675542, 18180859, 20436506 and 7 more]; AICDA [PMID 9714305, 19139166]; AKR1B1 [PMID 11306073, 31102647]; AKT1 [PMID 9714305, 19435893]; ALB [PMID 23791970, 30500380, 31102647, 32530271]; ALDH1A1 [PMID 20443640, 22339434, 24350712, 27464947, 30500380]; ALDH2 [PMID 22339434, 30500380]; APOE [PMID 17580963, 30500380]; APP [PMID 9714305, 12182891, 16081039, 30500380]; AR [PMID 9714305, 12676605, 12970580, 14565775, 14751673, 15597887 and 13 more]; AREG [PMID 22820758, 23159501, 23548138, 29681089]; ARF6 [PMID 9714305, 27156127]; ARNT [PMID 9714305, 16675542, 22071320, 22235307, 24299737]; AS3MT [PMID 22955273, 25349987, 31102647]; ASS1 [PMID 20443640, 24350712, 27464947]; ATF4 [PMID 24515801, 31102647]; ATF6 [PMID 19675143, 20554909, 29681089]; ATP4A [PMID 9714305, 27156127]; ATP5F1A [PMID 20443640, 24350712, 27464947].
CYP2C19 changes the state of ATP5ME [PMID 20443640, 24350712, 27464947]; BAK1 [PMID 28189646, 29681089]; BCL2L1 [PMID 28189646, 29681089]; BDH1 [PMID 20443640, 24350712, 27464947]; BDNF [PMID 20217574, 21803431]; BECN1 [PMID 9714305, 21034808]; BID [PMID 9714305, 12574206, 12576300, 16219905, 16243959, 16413991 and 9 more]; BLOC1S1 [PMID 9714305, 29389661, 32088792]; BRCA1 [PMID 9714305, 16417649, 16489025, 20631324]; BRD8 [PMID 9714305, 29389661, 32088792]; BTRC [PMID 9714305, 26990689]; C2CD3 [PMID 9714305, 27156127]; CA3 [PMID 20443640, 24350712, 27464947]; CACNA1E [PMID 9714305, 23197648]; CACNB3 [PMID 9714305, 23197648]; CAD [PMID 9714305, 16675542]; CAPN1 [PMID 9714305, 24440569]; CARM1 [PMID 9714305, 20360387]; CASP1 [PMID 28814068, 29681089, 30205151, 30500380, 30878009, 31313453 and 4 more]; CASP3 [PMID 9714305, 12140745, 15615701, 15843039, 16243959, 16946128 and 38 more]; CASP7 [PMID 24515801, 31102647]; CASP8 [PMID 17222828, 17320762, 24515801, 27238871, 30500380, 31102647]; CASP9 [PMID 9714305, 15843039, 19675143, 26867688, 29681089, 29902662 and 5 more]; CAT [PMID 9714305, 9733665, 32278787]; CATSPERE [PMID 9714305, 27156127].
CYP2C19 changes the state of CBX3 [PMID 9714305, 27156127]; CCDC158 [PMID 9714305, 27156127]; CCDC47 [PMID 9714305, 27156127]; CCL2 [PMID 9714305, 10359894, 10614622, 10919993, 17618502, 20026096 and 7 more]; CCL5 [PMID 10359894, 10919993, 29681089, 31102647, 32487172]; CCN5 [PMID 9714305, 29389661]; CCND1 [PMID 9705214, 9714305, 19838210]; CCNE1 [PMID 9714305, 23624423]; CCNG2 [PMID 9714305, 22596188]; CD58 [PMID 9714305, 27156127]; CDC14A [PMID 9714305, 27156127]; CDK2 [PMID 9705214, 9714305]; CDK4 [PMID 9705214, 9714305]; CDKN1A [PMID 9705214, 9714305, 20696891, 23684557]; CDKN2A [PMID 29681089, 31551408]; CEBPB [PMID 9714305, 17395694]; CHD9 [PMID 9714305, 29389661]; CHRNA3 [PMID 9714305, 11711029]; CHRNA4 [PMID 9714305, 11517245]; CHRNB2 [PMID 9714305, 11517245]; CHRNB4 [PMID 9714305, 11711029]; CNOT1 [PMID 9714305, 29389661]; COG3 [PMID 9714305, 27156127]; COMT [PMID 9714305, 30684530]; COX6A1 [PMID 20443640, 24350712, 27464947].
CYP2C19 changes the state of COX6B1 [PMID 20443640, 24350712, 27464947]; CREBBP [PMID 9714305, 16417649, 17872375, 19620290, 19698761, 24771768 and 5 more]; CRP [PMID 19675143, 29681089]; CSF2 [PMID 10051702, 10645887, 11694458, 17491020, 17618502, 19460412 and 9 more]; CSF3 [PMID 20026096, 29681089]; CTNNB1 [PMID 9714305, 26990689, 27156127]; CTSD [PMID 2278856, 7498097, 7909315, 8384872, 8385571, 9714305 and 3 more]; CXCL1 [PMID 23638009, 25219656, 27377055, 28555929, 29681089, 31822346]; CXCL12 [PMID 9714305, 20549624]; CXCL8 [PMID 9714305, 10051702, 10359894, 10919993, 11504702, 15744755 and 40 more]; CYC1 [PMID 9714305, 27156127]; CYP1A1 [PMID 9714305, 15026081, 15837795, 15964790, 16675542, 18180859 and 5 more]; CYP1A2 [PMID 16243959, 32278787]; CYP1B1 [PMID 9714305, 19563207, 22071320, 24299737]; CYP2A6 [PMID 9714305, 17646279]; CYP2C9 [PMID 9714305, 21768169]; CYP3A4 [PMID 9047321, 9714305, 18206979, 31102647]; DEK [PMID 9714305, 23071688]; DHRS9 [PMID 9714305, 20404318]; DHX30 [PMID 9714305, 29389661]; DNAJA3 [PMID 9714305, 27156127]; DNAJB11 [PMID 9714305, 27156127]; DNMT1 [PMID 9714305, 20631324, 29681089, 31551408, 32986415]; DNMT3B [PMID 9714305, 29681089, 30684530, 31551408]; DYSF [PMID 9714305, 27156127].
CYP2C19 changes the state of E2F1 [PMID 9714305, 28880708]; EDN1 [PMID 9714305, 21795739]; EFHD2 [PMID 9714305, 27156127]; EFR3A [PMID 9714305, 27156127]; EGFR [PMID 9714305, 31468104]; EIF2S1 [PMID 9714305, 27156127]; EIF4E [PMID 19771169, 36083301]; EIF4EBP1 [PMID 19771169, 36083301]; ENAH [PMID 9714305, 27156127]; ENO1 [PMID 20443640, 24350712, 27464947]; EP300 [PMID 9714305, 16489025, 17395887, 23665804, 24771768, 25088689 and 6 more]; EREG [PMID 29681089, 29703138]; ESR1 [PMID 8858116, 9048584, 9168004, 9391166, 9439733, 9460653 and 205 more]; ESR2 [PMID 8650195, 9492041, 9714305, 10619402, 10964929, 11014220 and 63 more]; ESRRG [PMID 9714305, 22935422]; EZH2 [PMID 9714305, 25088689, 29681089, 31551408]; FABP1 [PMID 20443640, 24350712, 27464947]; FAS [PMID 9714305, 19139166]; FASLG [PMID 27238871, 30500380]; FGF2 [PMID 29681089, 31026735]; FHL2 [PMID 9714305, 15666801]; FLNC [PMID 9714305, 27156127]; FLT1 [PMID 9714305, 19828145]; FOS [PMID 9714305, 17157789]; FOXM1 [PMID 9714305, 20208560].
CYP2C19 changes the state of FOXO1 [PMID 9714305, 21768169]; FTL [PMID 20443640, 24350712, 27464947]; G6PC1 [PMID 9714305, 21768169]; GAPDH [PMID 21827172, 22084934, 30500380, 31102647]; GH1 [PMID 9714305, 15772906]; GIPC1 [PMID 9714305, 27156127]; GLUD1 [PMID 9714305, 27156127]; GNA12 [PMID 9714305, 27156127]; GNAQ [PMID 9714305, 23665804, 27156127, 29389661, 32088792]; GNB3 [PMID 9714305, 27156127]; GNRH1 [PMID 9714305, 10566683]; GPC4 [PMID 9714305, 27156127]; GPER1 [PMID 9714305, 17088055, 21300668, 25616260, 28858478, 29790728]; GPS2 [PMID 9714305, 19858209]; GREB1 [PMID 9714305, 20068169, 20846786, 23019147, 23583297, 24299737 and 2 more]; GSK3B [PMID 9714305, 26990689]; GSN [PMID 9714305, 29389661]; GSTA1 [PMID 12147362, 20443640, 24350712, 27464947, 31102647]; GSTA3 [PMID 15454730, 15595823, 31102647]; GSTM1 [PMID 20443640, 22085405, 24350712, 27464947, 31102647]; GSTP1 [PMID 9463521, 30500380]; GSTZ1 [PMID 9396740, 11327815, 12852784, 15173170, 31102647]; H1-3 [PMID 9714305, 27156127]; H19 [PMID 9714305, 17962382]; HDAC1 [PMID 9714305, 16489025, 30684530].
CYP2C19 changes the state of HDAC2 [PMID 26481333, 30500380]; HELZ2 [PMID 9714305, 29389661, 32088792]; HNF4A [PMID 9714305, 21768169]; HOXA10 [PMID 9714305, 15236964, 15890768]; HOXB9 [PMID 9714305, 27182052]; HOXC6 [PMID 9714305, 25725483]; HR [PMID 9714305, 29389661]; HRAS [PMID 9345283, 31102647]; HSD11B1 [PMID 9714305, 25526675]; HSD17B10 [PMID 9714305, 27156127]; HSD17B2 [PMID 9714305, 21972996]; HSDL2 [PMID 9714305, 25526675]; HSF2 [PMID 9714305, 17395694]; HSPA1A [PMID 19675143, 29681089]; HSPA7 [PMID 9714305, 27156127]; HSPB1 [PMID 9714305, 11174852, 19698761]; HSPB8 [PMID 9714305, 22071320, 31614463]; HSPH1 [PMID 9714305, 31614463]; HTR1A [PMID 9714305, 21990073]; IDH3A [PMID 9714305, 27156127]; IFNG [PMID 17079650, 17491020, 18214930, 19159656, 28253935, 29202419 and 5 more]; IGF1 [PMID 9714305, 15809018, 17872375, 19920132]; IGF1R [PMID 9714305, 16024245, 19815064, 23094148]; IGF2 [PMID 9714305, 16037384]; IGFBP1 [PMID 9714305, 20085912].
CYP2C19 changes the state of IGFBP2 [PMID 9714305, 15809018]; IGFBP3 [PMID 9714305, 15809018]; IL10 [PMID 17491020, 17618502, 18214930, 23638009, 26588473, 29681089 and 3 more]; IL11 [PMID 9714305, 20074812]; IL12A [PMID 9714305, 20130130]; IL12B [PMID 9714305, 20130130]; IL13 [PMID 17079650, 18214930, 29681089, 31102647, 32725971, 36549504]; IL17A [PMID 29681089, 31086988, 35670047]; IL18 [PMID 17630318, 29681089, 30500380]; IL1A [PMID 21818627, 23962744, 28341207, 29103985, 29681089]; IL1B [PMID 9714305, 15744755, 16934544, 17618502, 18406506, 18700232 and 23 more]; IL1RN [PMID 9714305, 16934544]; IL2 [PMID 17491020, 30500380]; IL24 [PMID 29681089, 29703138]; IL4 [PMID 18214930, 19159656, 23618096, 29681089, 31102647]; IL5 [PMID 26588473, 29681089, 32725971]; IL6 [PMID 9714305, 11216681, 12538720, 15528032, 15744755, 15983630 and 54 more]; IL7 [PMID 20026096, 29681089]; ILK [PMID 9714305, 29389661, 32088792]; INF2 [PMID 9714305, 27156127]; INHBA [PMID 9714305, 17636213]; IRS1 [PMID 9714305, 19435893]; ITGB3BP [PMID 9714305, 29389661]; JMJD1C [PMID 9714305, 29389661]; JPT2 [PMID 9714305, 27156127].
CYP2C19 changes the state of JUN [PMID 9714305, 11849044, 17088408, 17395694, 30500380]; JUND [PMID 9714305, 23019147]; KARS1 [PMID 9714305, 27156127]; KAT2B [PMID 9714305, 24771768]; KAT5 [PMID 9714305, 29389661, 32088792]; KCNH2 [PMID 18701618, 36083301]; KDM2A [PMID 29681089, 31551408]; KHDRBS2 [PMID 9714305, 27156127]; KLK3 [PMID 9714305, 15950459]; KLRC1 [PMID 9714305, 17962382]; KLRC3 [PMID 9714305, 17395694]; KMT2B [PMID 9714305, 29389661]; KMT2C [PMID 9714305, 25088689, 25725483, 27182052]; KMT2D [PMID 9714305, 25088689, 32088792]; KRT19 [PMID 9714305, 20160136]; KRT28 [PMID 9714305, 27156127]; KRT33B [PMID 9714305, 27156127]; L1CAM-AS1 [PMID 9714305, 27156127]; LCN2 [PMID 9714305, 19698761]; LCOR [PMID 9714305, 23665804, 29389661, 32088792]; LHB [PMID 909588, 3299987, 9714305, 16614383, 17629525]; LHX4 [PMID 9714305, 31614463]; LLGL2 [PMID 9714305, 17962382]; LMNB2 [PMID 9714305, 27156127]; LRRFIP1 [PMID 9714305, 27156127].
CYP2C19 changes the state of LTB4R2 [PMID 11006272, 12675279]; LYZ [PMID 29681089, 31301536]; MAGOH [PMID 9714305, 27156127]; MAP4K3 [PMID 9714305, 23019147]; MBD2 [PMID 9714305, 20631324, 30684530]; MED1 [PMID 9714305, 15650019, 20217574, 29389661, 31312845, 32088792]; MED25 [PMID 9714305, 27273787]; MEN1 [PMID 9714305, 29389661]; MGMT [PMID 9714305, 29389661]; MIR34B [PMID 9714305, 22113133]; MMP1 [PMID 9714305, 17157789, 19337515, 21742783, 29681089, 29731195 and 1 more]; MMP10 [PMID 30204913, 30500380]; MMP12 [PMID 30204913, 30500380]; MMP13 [PMID 30204913, 30500380]; MMP14 [PMID 19661247, 30500380]; MMP2 [PMID 9714305, 15147517, 15531749, 26179980, 29559844, 29681089 and 3 more]; MMP3 [PMID 9714305, 16009159]; MMP7 [PMID 9714305, 16009159, 30204913, 30500380]; MMP9 [PMID 9714305, 15147517, 15531749, 17015178, 18006877, 20951759 and 6 more]; MT-ATP6 [PMID 9714305, 21034808]; MTA1 [PMID 9714305, 29389661]; MUC5AC [PMID 29681089, 29787794, 30204913, 30500380]; MYC [PMID 9714305, 17157789, 19698761, 23071688]; MYH10 [PMID 9714305, 16901965]; N4BP3 [PMID 9714305, 27156127].
CYP2C19 changes the state of NCOA1 [PMID 9714305, 10964929, 15236964, 15650019, 16489025, 16819505 and 12 more]; NCOA2 [PMID 9714305, 10964929, 15084758, 17395694, 17872375, 19838210 and 7 more]; NCOA3 [PMID 9714305, 17157789, 17395694, 17872375, 17910454, 18997820 and 10 more]; NCOA6 [PMID 9714305, 23665804, 29389661, 32088792]; NCOR1 [PMID 9714305, 17157789, 17872375, 19698761, 19858209, 20696891 and 3 more]; NCOR2 [PMID 9714305, 19698761]; NDUFS3 [PMID 9714305, 27156127]; NELFB [PMID 9714305, 23665804, 29389661, 32088792]; NEMF [PMID 9714305, 27156127]; NFKB1 [PMID 9714305, 10614622, 16890772, 17491020, 17640567, 29681089 and 2 more]; NFKBIB [PMID 9714305, 29389661, 32088792]; NKD1 [PMID 9714305, 17962382]; NMNAT1 [PMID 9714305, 24771768]; NOTCH1 [PMID 9714305, 19838210, 29681089, 33159583]; NR0B1 [PMID 9714305, 29389661, 32088792]; NR0B2 [PMID 9714305, 29389661, 32088792]; NR1I2 [PMID 9714305, 15650019, 16054614, 21291553, 22223399, 24548679 and 2 more]; NR1I3 [PMID 9714305, 20217574, 21768169, 31312845]; NR3C1 [PMID 9714305, 23183181]; NRBF2 [PMID 9714305, 29389661]; NRIP1 [PMID 9714305, 22071320, 23383871, 23665804, 29389661, 32088792]; NSD1 [PMID 9714305, 29389661, 32088792]; NTPCR [PMID 9714305, 27156127]; P2RX4 [PMID 9714305, 27156127]; P2RY12 [PMID 20217574, 22129738].
CYP2C19 changes the state of PABPN1 [PMID 9714305, 27156127]; PAK6 [PMID 9714305, 29389661, 32088792]; PAPSS1 [PMID 9714305, 27156127]; PARP1 [PMID 9714305, 14660655, 16112521, 16243959, 17320762, 19596284 and 13 more]; PCK1 [PMID 9714305, 21768169]; PDGFA [PMID 9714305, 15866426]; PDGFB [PMID 9714305, 15866426, 28189646, 29681089]; PDK3 [PMID 9714305, 27156127]; PEBP1 [PMID 20443640, 24350712, 27464947]; PELP1 [PMID 9714305, 23665804, 29389661, 32088792]; PGAM4 [PMID 9714305, 27156127]; PGR [PMID 7414049, 8812239, 9714305, 25752796]; PHB2 [PMID 9714305, 18997820]; PIAS1 [PMID 9714305, 15666801]; PLAT [PMID 3119194, 9714305]; PLEKHG3 [PMID 9714305, 27156127]; PNRC1 [PMID 9714305, 29389661, 32088792]; PNRC2 [PMID 9714305, 23665804]; POLR2A [PMID 9714305, 25725483, 27182052]; POU5F1 [PMID 9714305, 22132214, 27551335]; PPARA [PMID 9714305, 29134746]; PPARG [PMID 22186153, 24548679, 30085373, 33049310]; PPARGC1A [PMID 9714305, 29389661, 32088792]; PPARGC1B [PMID 9714305, 29389661]; PPRC1 [PMID 9714305, 23665804, 29389661, 32088792].
CYP2C19 changes the state of PRAME [PMID 9714305, 23665804, 29389661, 32088792]; PRKCE [PMID 9714305, 31614463]; PRL [PMID 3141044, 9112368, 9714305, 10652244, 12030773, 15811834 and 12 more]; PROX1 [PMID 9714305, 29389661, 32088792]; PSME3 [PMID 9714305, 27156127]; PTGS2 [PMID 9714305, 17395887, 17872375, 29681089]; PTHLH [PMID 9714305, 9790998]; PTK2 [PMID 9714305, 9860891, 11335189, 11504702, 11583108, 11803030 and 78 more]; PUF60 [PMID 9714305, 27156127]; RABEP1 [PMID 9714305, 27156127]; RB1 [PMID 9714305, 28880708]; RBBP7 [PMID 9714305, 27156127]; RBL2 [PMID 9714305, 29389661]; RCOR1 [PMID 9714305, 24771768]; RELA [PMID 9714305, 10614622, 16890772, 17640567, 21665565, 24771768 and 4 more]; RFFL [PMID 9714305, 27156127]; RGN [PMID 20443640, 24350712, 27464947]; RORA [PMID 9714305, 21359227]; SCAND1 [PMID 9714305, 32088792]; SEMG1 [PMID 9714305, 27156127]; SERPINB9 [PMID 9714305, 14617632]; SF1 [PMID 9714305, 27156127]; SHBG [PMID 9714305, 15081833, 15556074, 22186153, 24945889, 25349334]; SHC1 [PMID 9714305, 16024245, 23094148]; SIN3A [PMID 9714305, 19620290].
CYP2C19 changes the state of SIRT1 [PMID 9714305, 24771768, 31102647]; SIRT2 [PMID 9714305, 24771768]; SLC25A1 [PMID 9714305, 27156127]; SLC30A9 [PMID 9714305, 23665804, 29389661]; SMC4 [PMID 9714305, 27156127]; SMPDL3B [PMID 9714305, 27156127]; SMYD1 [PMID 9714305, 27156127]; SNCA [PMID 17690948, 30500380]; SNRPF [PMID 9714305, 27156127]; SOCS3 [PMID 9714305, 16055089]; SOD1 [PMID 31102647, 31162603]; SORBS1 [PMID 9714305, 27156127]; SP1 [PMID 9714305, 16675542, 17088408, 23733894]; SPAG1 [PMID 9714305, 27156127]; SPATA13 [PMID 9714305, 17962382]; SPTB [PMID 9714305, 27156127]; SRA1 [PMID 9714305, 34499926]; SRC [PMID 9714305, 31468104]; SRPRB [PMID 9714305, 27156127]; STUB1 [PMID 9714305, 16037132]; SULT1E1 [PMID 9714305, 23959441]; TET1 [PMID 29681089, 31551408]; TFF1 [PMID 8168101, 9714305, 14617632, 16972788, 17157789, 17872378 and 10 more]; TFF2 [PMID 9714305, 20696891]; TGFA [PMID 22820758, 24555532, 29681089].
CYP2C19 changes the state of TGFB1 [PMID 9714305, 11216681, 15744755, 16403803, 29681089]; TGFB1I1 [PMID 9714305, 29389661]; THEM6 [PMID 9714305, 27156127]; THRAP3 [PMID 9714305, 27156127]; THRB [PMID 16243959, 18584933]; TIMP1 [PMID 29681089, 29716632, 31743964]; TMEM121B [PMID 9714305, 17962382, 20404318]; TMEM205 [PMID 9714305, 27156127]; TNF [PMID 8886760, 9714305, 10919993, 15613243, 15744755, 15866426 and 36 more]; TOMM70 [PMID 9714305, 27156127]; TOP2A [PMID 16243959, 22218491]; TP53 [PMID 9714305, 12807757, 16753831, 17030796, 17279779, 22113133 and 3 more]; TRAF6 [PMID 9714305, 29625166]; TRERF1 [PMID 9714305, 29389661]; TRIM2 [PMID 9714305, 27156127]; TRIM24 [PMID 9714305, 32088792]; TRIP4 [PMID 9714305, 32088792]; TRRAP [PMID 9714305, 23665804, 32088792]; TSC22D3 [PMID 9714305, 23183181]; TSFM [PMID 9714305, 27156127]; TSHB [PMID 22186153, 29734584]; TSKU [PMID 9714305, 22071320]; TSLP [PMID 18049884, 29681089, 31743964]; TTF1 [PMID 9714305, 19698761]; TUBB2A [PMID 9714305, 27156127].
CYP2C19 changes the state of TXNRD1 [PMID 9714305, 23665804, 29389661, 32088792]; UBE2I [PMID 9714305, 15666801]; UBE3A [PMID 9714305, 23665804, 29389661]; UQCRB [PMID 20443640, 24350712, 27464947]; VASP [PMID 16772608]; VDR [PMID 9714305, 17088408]; VEGFA [PMID 9714305, 17289903, 17630318, 18252963, 19828145, 29681089 and 3 more]; VIM [PMID 9714305, 27156127]; WIPI1 [PMID 9714305, 29389661, 32088792]; WWC1 [PMID 9714305, 31614463]; XBP1 [PMID 9714305, 18951912, 20068169, 25721606, 30500380]; ZNHIT3 [PMID 9714305, 29389661, 32088792].
CYP2C19 controls consumption of 1,1,1-Trichloro-2-(4-hydroxyphenyl)-2-(4-methoxyphenyl)ethane [PMID 9714305]; 17alpha-ethynylestradiol [PMID 15304426]; 2-[cyclohexyl(oxo)methyl]-3,6,7,11b-tetrahydro-1H-pyrazino[2,1-a]isoquinolin-4-one [PMID 12920490]; 2-nitroanisole [PMID 21218109]; 3,5-xylenol [PMID 27665777]; 4-(N-nitrosomethylamino)-1-(3-pyridyl)butan-1-one [PMID 11774366]; 4-[(1E)-1,2-diphenylbut-1-en-1-yl]phenol [PMID 29285606]; 4-nitrophenol [PMID 15135088]; 7,12-dimethyltetraphene [PMID 32159784]; Auriculasin [PMID 31515991]; Bufuralol [PMID 9429232]; Citalopram [PMID 9110356, 12975335]; Citalopram analog [PMID 9110356, 12975335]; Elemicin [PMID 31468958]; Hypaconitine [PMID 21550385]; Marrubiin [PMID 34431289]; N,N-Didesmethyltamoxifen [PMID 29285606]; N,N-diethyl-m-toluamide [PMID 11854147]; N,N-dimethyltryptamine [PMID 27320963]; N-Desmethyltamoxifen [PMID 29285606]; Notopterol [PMID 32198085]; Omeprazole [PMID 8930576, 11752104, 11773867, 12464242, 12467917, 12485723 and 10 more]; PhIP [PMID 17279779]; Retrorsine [PMID 19818743]; Sudan I [PMID 17159775].
CYP2C19 controls consumption of acenocoumarol [PMID 11918509]; aconitine; adinazolam [PMID 9600717]; afimoxifene [PMID 29285606]; almotriptan [PMID 12642466]; amitriptyline [PMID 27320963]; amodiaquine [PMID 31629065]; amphetamine [PMID 29277574]; androgen [PMID 9714305]; arachidonic acid [PMID 12675279]; benfuracarb [PMID 24016712]; bisphenol A [PMID 23470418]; bisphenol F [PMID 23470418]; bortezomib [PMID 15764713]; bromfenac [PMID 31815452]; bupropion [PMID 25187485]; carbofuran [PMID 15560889]; carisoprodol [PMID 12835613, 22527345]; chelidonine [PMID 31102647]; chlorpromazine [PMID 20615392]; chlorpyrifos [PMID 15764407, 16190164, 17079358, 20709133]; clopidogrel [PMID 17900275, 18532997, 19106084, 19170597, 19812348, 20180610]; clozapine [PMID 18809730, 27320963]; cumene hydroperoxide [PMID 17478480]; cyclophosphamide [PMID 16116487, 30500380].
CYP2C19 controls consumption of dapsone [PMID 19998329]; dextromethorphan [PMID 15286053]; diazepam [PMID 12464242, 15286053, 15801540]; diazinon [PMID 11708902, 15764407]; diclofenac [PMID 15486075, 15677349, 18511451]; dimemorfan [PMID 19593786]; dronedarone [PMID 29616291]; ellipticine [PMID 22917556]; emodin [PMID 27989148]; estrone [PMID 9714305]; ethanol [PMID 409715, 3675576, 8627510, 9028626, 9884161, 31102647]; fluconazole [PMID 17702393]; flunitrazepam [PMID 10911933]; fluoxetine [PMID 11453896, 11752104, 16236141]; hexobarbital [PMID 12464242]; imipramine [PMID 15286053, 15922009]; imiquimod [PMID 31111189]; isocarbophos [PMID 24752505]; lansoprazole [PMID 8627562, 8930576, 11829200, 12975331, 15010519, 15370958 and 1 more]; lefetamine [PMID 26276083]; mefenamic acid [PMID 25372302]; melatonin [PMID 15616152]; mephenytoin [PMID 3577206, 9170147, 9195021, 11907490, 12401345, 12433797 and 29 more]; mephobarbital [PMID 12464242]; methiocarb [PMID 27665777].
CYP2C19 controls consumption of methoxychlor [PMID 9714305, 9733665, 12167570, 12433799, 14985143, 15486075]; moclobemide [PMID 12464242]; mono(2-ethylhexyl) phthalate [PMID 22186153]; monocrotaline [PMID 19818743]; nimesulide [PMID 26524229]; oxymetazoline [PMID 21177487]; pantoprazole [PMID 8930576]; parathion [PMID 12669189, 17079358]; permethrin [PMID 24548679]; phencyclidine [PMID 16782764]; phenobarbital [PMID 16789993]; phenytoin [PMID 9146858, 9195021, 9333104, 9579299, 9860067, 15569425 and 5 more]; physcion [PMID 29667811]; pomalidomide [PMID 24350712]; profenofos [PMID 23415833]; progesterone [PMID 18957504]; proguanil [PMID 12464242]; propranolol [PMID 15286053, 19853591]; pyrrolidines [PMID 21053377]; sertraline [PMID 11452243, 15547048]; tamoxifen [PMID 29285606]; thalidomide [PMID 20443640, 24350712]; ticlopidine [PMID 19170597]; tofacitinib [PMID 31414593]; tolbutamide [PMID 8819299, 18511451, 21347438, 30500380].
CYP2C19 controls consumption of triflumuron [PMID 31082524]; troglitazone [PMID 19356091]; vanoxerine; veliparib [PMID 21436403]; venlafaxine hydrochloride [PMID 10877013]; voriconazole [PMID 15914520]; warfarin [PMID 18520598, 25652102].
CYP2C19 controls expression of SELP [PMID 18394438].
CYP2C19 controls production of (3-phenoxyphenyl)methanol [PMID 24548679]; 1,1,1-Trichloro-2-(4-hydroxyphenyl)-2-(4-methoxyphenyl)ethane [PMID 9714305, 9733665]; 1,4-naphthoquinone [PMID 16243959]; 1-naphthol [PMID 16243959]; 17beta-estradiol [PMID 9714305]; 3,5,6-trichloro-2-pyridinol [PMID 22281205]; 4-(methylsulfinyl)phenol [PMID 27665777]; 4-bromo-2-chlorophenol [PMID 23415833]; 4-hydroxycyclophosphamide [PMID 12629583, 30500380]; 5-Hydroxythalidomide [PMID 20443640, 24350712]; 5-hydroxydiclofenac [PMID 24246759]; Citreorosein [PMID 27989148]; Clozapine N-oxide [PMID 18809730, 27320963]; Hydroxymephenytoin [PMID 12401345, 15155557, 21915887, 23850985, 25084468, 35366062 and 1 more]; Meprobamate [PMID 12835613, 22527345]; N-desmethylclozapine [PMID 18809730]; N-hydroxy-PhIP [PMID 17279779]; acrolein [PMID 30500380]; amitriptylinoxide [PMID 27320963]; clopidogrel [PMID 20217574]; glutathione [PMID 31102647]; glyoxal [PMID 33253783]; imipramine oxide [PMID 27320963]; mono(2-ethyl-5-hydroxyhexyl) phthalate [PMID 22186153]; mono(2-ethyl-5-oxohexyl) phthalate [PMID 22186153].
CYP2C19 controls production of perhexiline [PMID 36083301]; trans-1,2-dihydronaphthalene-1,2-diol [PMID 16243959].
CYP2C19 has its expression controlled by TGFB1 [PMID 35366062].
CYP2C19 is affected by (+)-artemisinin [PMID 11124226]; (-)-maackiain [PMID 29753067]; (E,E)-germacrone [PMID 23850985]; (S)-naringenin [PMID 29753067]; 1-(1,3-benzodioxol-5-yl)-4,4-dimethyl-1-penten-3-ol [PMID 16022579]; 17alpha-ethynylestradiol [PMID 16291717]; 2,3,7,8-tetrachlorodibenzodioxine [PMID 16985168, 20106945, 22298810]; 2-tert-butylhydroquinone [PMID 24830941]; 3,3',4,4',5-pentachlorobiphenyl [PMID 19692669]; 5-methoxy-N,N-diisopropyltryptamine [PMID 26599973]; 5-methyltryptamine [PMID 26599973]; 7-hydroxyflavone [PMID 29753067]; AB-Fubinaca [PMID 33050066]; Aloe emodin [PMID 33438235]; Aroclor 1254 [PMID 17851650]; Asiaticoside [PMID 21349323]; Avasimibe [PMID 15333513]; CGP 52608 [PMID 28238834]; Carnosol [PMID 34592323]; Eicosapentaenoic Acid [PMID 16978661]; Furafylline [PMID 19053182]; Icaritin [PMID 29753067]; Licochalcone A [PMID 26100226]; Melarsoprol [PMID 11124226]; Miltirone [PMID 25686904].
CYP2C19 is affected by Mitragynine [PMID 31707106]; N,N-diethyl-m-toluamide [PMID 27091632]; N,N-diisopropyltryptamine [PMID 26599973]; NADP [PMID 36332690]; O-methyleugenol [PMID 32234424]; Omeprazole [PMID 9600717, 11752104, 15258107, 15306208, 18520598, 19812348 and 3 more]; Resveratrol [PMID 12569440]; Rhein [PMID 33438235]; Tanshinone I [PMID 25686904]; Thiamethoxam [PMID 32194361]; Thioctic Acid [PMID 24120545]; aflatoxin B1 [PMID 20106945, 22100608, 27153756]; aldehyde [PMID 25014914]; all-trans-retinoic acid [PMID 15629189, 16985168]; alpha-linolenic acid [PMID 16978661]; alpha-methyltryptamine [PMID 26599973]; amodiaquine [PMID 11124226]; amphotericin B [PMID 28534445]; arachidonic acid [PMID 16978661]; artenimol [PMID 11124226]; atazanavir sulfate [PMID 33819548]; azoxystrobin [PMID 32194361]; baicalein [PMID 29753067]; barnidipine [PMID 10805063]; benidipine [PMID 10805063].
CYP2C19 is affected by benzbromarone; benzo[a]pyrene [PMID 17690111, 32234424]; beta-naphthoflavone [PMID 16985168, 33263786]; bisphenol A [PMID 10784435, 31601247]; calcitriol [PMID 27107558]; cannabidiol [PMID 24667653]; capsaicin [PMID 22375877]; captan [PMID 32194361]; carbamazepine [PMID 17112801]; carbendazim [PMID 32194361]; chenodeoxycholic acid [PMID 33819548]; chloramphenicol [PMID 26599973]; chlorpromazine [PMID 15135088]; chlorpyrifos [PMID 16757081, 32194361, 33011216]; chrysosplenetin [PMID 29753067]; cyclodextrin [PMID 15665498]; cyclosporin A [PMID 20106945, 33819548]; cypermethrin [PMID 22310298]; cyproconazole [PMID 32194361]; cyprodinil [PMID 32194361]; dabrafenib [PMID 34780725]; delavirdine [PMID 11225565]; deltamethrin [PMID 22310298]; deoxycholic acid [PMID 33819548]; desipramine [PMID 15135088].
CYP2C19 is affected by diarylheptanoid [PMID 23850985]; diazinon [PMID 16757081]; dibenzo[a,l]pyrene [PMID 17690111]; diethylcarbamazine [PMID 11124226]; diethyldithiocarbamic acid [PMID 8819299]; difenoconazole [PMID 32194361]; dihydrocapsaicin [PMID 22375877]; dimethomorph [PMID 32194361]; dimethyl sulfoxide [PMID 35366062]; diniconazole [PMID 23611293]; diosmetin [PMID 28867436]; docosahexaenoic acid [PMID 16978661]; efavirenz [PMID 11225565]; emodin [PMID 33438235]; enfuvirtide [PMID 15656696]; enilconazole [PMID 32194361, 32201337]; epoxiconazole [PMID 32194361]; ethambutol [PMID 24910189]; ethofumesate [PMID 34147487]; ethoprophos [PMID 32194361]; eupatorin [PMID 21093571]; famotidine [PMID 15963082]; farnesol [PMID 15629189]; fenhexamid [PMID 32194361]; fenofibrate [PMID 25572481].
CYP2C19 is affected by fenpyroximate [PMID 32194361]; fenvalerate [PMID 22310298]; fipronil [PMID 27091632]; fluconazole [PMID 12464242, 15843491, 15963096, 16556082, 18585543, 19328226 and 1 more]; fludioxonil [PMID 32194361]; fluoxetine [PMID 21915887, 22652334]; fluphenazine [PMID 15135088]; flusilazole [PMID 32194361]; fluxapyroxad [PMID 32194361]; genistein [PMID 29753067]; glycochenodeoxycholic acid [PMID 33819548]; glycocholic acid [PMID 33819548]; glycodeoxycholic acid [PMID 33819548]; hesperetin [PMID 29753067]; iprodione [PMID 32194361]; isoliquiritigenin [PMID 29753067]; ketoconazole [PMID 14709627, 15618748, 16556082, 24120545]; lansoprazole [PMID 11274899, 15258107, 20575631, 21212520, 21795468]; linoleic acid [PMID 16978661]; liquiritigenin [PMID 29753067]; luteolin [PMID 29753067]; madecassoside [PMID 21349323]; maneb [PMID 32194361]; mephenytoin [PMID 12467917, 19697924]; metalaxyl [PMID 32194361].
CYP2C19 is affected by miconazole [PMID 21349323]; myclobutanil [PMID 32194361]; myricetin [PMID 29753067]; naphthalene [PMID 20500019]; nefazodone [PMID 33819548]; nicardipine [PMID 10805063, 15863898]; norgestimate [PMID 16291717]; okanin [PMID 29753067]; organophosphorus compound [PMID 15922009]; pantoprazole [PMID 15258107, 21795468]; paracetamol [PMID 29067470, 33819548]; pedalitin [PMID 29753067]; pentamidine [PMID 11124226]; perfluorobutanesulfonic acid [PMID 35121066]; perfluorodecanoic acid [PMID 35121066]; perfluoroheptanoic acid [PMID 35121066]; perfluorohexanesulfonic acid [PMID 35121066]; perfluorooctane-1-sulfonic acid [PMID 21723365, 21964418, 31809754, 35121066]; perfluorooctanoic acid [PMID 31809754, 35121066, 37302725]; phencyclidine [PMID 16782764]; phenobarbital [PMID 15629111, 19084549, 19118567, 19328226, 22310298, 35881160]; picoxystrobin [PMID 23611293]; prochloraz [PMID 32194361]; proguanil [PMID 11124226]; propiconazole [PMID 32194361].
CYP2C19 is affected by pterostilbene [PMID 30394306]; quercetin [PMID 24120545, 29753067]; quinidine [PMID 19053182]; quinine [PMID 11124226]; rifampicin [PMID 12584154, 14709624, 15629111, 17954527, 19118567, 22126990 and 4 more]; ritonavir [PMID 11918509]; rubiadin [PMID 33438235]; sibutramine [PMID 23777987]; sitaxentan [PMID 23721565]; sodium arsenite [PMID 29301061]; sophoranone [PMID 29753067]; sulfaphenazole [PMID 8819299, 31082524]; suramin [PMID 11124226]; tamoxifen [PMID 29285606]; tetraconazole [PMID 23611293]; thiacloprid [PMID 32194361, 32201337]; thioridazine [PMID 15135088]; thiram [PMID 32194361]; ticlopidine [PMID 10759690, 15333513, 15860655, 16049126, 19053182, 22652334 and 3 more]; trans-cinnamic acid [PMID 15072549]; tranylcypromine [PMID 12569440, 15306208, 23850985, 24120545, 28119166]; triclosan [PMID 29849464]; troglitazone [PMID 12642470, 19022234, 25572481, 33438235]; tryptamines [PMID 26599973]; ursolic acid [PMID 15043991].
CYP2C19 is affected by valproic acid [PMID 25084468, 29154799]; voriconazole [PMID 15328084, 15914520, 16556082]; zafirlukast [PMID 15370959]; zerumbone [PMID 36122806].
CYP2C19 is in a complex with RORA.